Pathway: L-threonine degradation via propanoate pathway
Organism: Staphylococcus aureus (strain N315)

Class: Amino-acid degradation

Sub-pathway: propanoate from L-threonine
Step 1 of 4: L-threonine dehydratase catabolic TdcB, gene tdcB (SA1271), UniProt Q7A5L8, EC 4.3.1.19
  L-threonine = 2-oxobutanoate + NH4(+) [RHEA:22108]
  Cofactors: pyridoxal 5'-phosphate
  Regulation: Each protein molecule can bind up to four molecules of AMP, which act as an allosteric activator to the enzyme.
